The Putative Peptide Transporter Carbon Starvation CstA (CstA) Family (TC 9.B.59)
============================================================

Transporter Classification Database family. Class 9: Incompletely Characterized Transport Systems; subclass 9.B: Putative transport proteins.

The CstA family consists of proteins from bacteria, archaea and eukaryotes. These proteins are of various sizes and topologies. For example, CstA of E. coli has 701 aas with 18 putative TMSs. This protein is encoded by a carbon starvation inducible gene cstA that is under cyclic AMP-CRP control. Circumstantial evidence suggests that it may be a peptide transporter (Schultz and Matin, 1991). Other homologues are of 483 aas with 12 putative TMSs (gi_18309725 from Clostridium perfringins) and 433 aas with 10 putative TMSs (gi_21290287 from Anapheles gambiae).